D-tagatose 6-phosphate degradation in Staphylococcus epidermidis (strain ATCC 12228 / FDA PCI 1200)

Class: Carbohydrate metabolism

Sub-pathway: D-glyceraldehyde 3-phosphate and glycerone phosphate from D-tagatose 6-phosphate
Step 1 of 2: Tagatose-6-phosphate kinase, gene lacC (SE_1785), UniProt Q8CRJ4, EC 2.7.1.144
  D-tagatofuranose 6-phosphate + ATP = D-tagatofuranose 1,6-bisphosphate + ADP + H(+) [RHEA:12420]
  Evidence for the pathway: by sequence model
Step 2 of 2: Tagatose 1,6-diphosphate aldolase, gene lacD (SE_1784), UniProt Q8CNF5, EC 4.1.2.40
  D-tagatofuranose 1,6-bisphosphate = D-glyceraldehyde 3-phosphate + dihydroxyacetone phosphate [RHEA:22948]
  Evidence for the pathway: by sequence model
